Text mining of the figure suggests these Homo sapiens genes: CXCL10, CXCL9, CD4

Caption: Zbp1 Mediates central nervous system inflammation induced by AC via promoting macrophage inflammatory phenotypes. (A) Zbp1 enhances AC‐induced neuroinflammation by driving the inflammatory polarization of macrophages in the brain. In response to LSA, bone marrow‐derived immune cells migrate to the inflamed areas. (B) Under inflammatory stimulation, wild‐type macrophages adopt an M1 pro‐inflammatory phenotype and release chemokines CXCL10 and CXCL9. This facilitates the infiltration of DCs, CD4⁺, and CD8⁺ T cells, and increases NK cell toxicity, leading to elevated levels of inflammatory cytokines IFN‐γ and TNF‐α. Additionally, macrophages induce necroptosis via the RIP3/pMlkl pathway, aiding in pathogen clearance. (C) Conversely, Zbp1‐deficient macrophages produce less CXCL10 and CXCL9, promoting an M2 anti‐inflammatory state. This results in lower levels of IFN‐γ and TNF‐α and reduced necroptosis, potentially decreasing the inflammatory response. These findings show that Zbp1 controls macrophage polarization and necroptosis, supports lymphocyte infiltration, and increases NK cell toxicity during neuroinflammation
Paper: The Innate Immune Sensor Zbp1 Mediates Central Nervous System Inflammation Induced by Angiostrongylus Cantonensis by Promoting Macrophage Inflammatory Phenotypes. Hongli Zhou, et al. Adv Sci (Weinh). 2025 Mar;12(11). PMC11923990, F9
Pathway figure: Zbp1 Mediates central nervous system inflammation induced by AC via promoting macrophage inflammatory phenotypes
